Reaction catalysed:
- (2R)-2-O-[alpha-D-glucopyranosyl-(1->6)-alpha-D-glucopyranosyl]-glycerate + octanoyl-CoA = (2R)-2-O-[6-O-octanoyl-alpha-D-glucopyranosyl-(1->6)-alpha-D-glucopyranosyl]-glycerate + CoA
Rhea reactions: (2R)-2-O-[alpha-D-glucopyranosyl-(1->6)-alpha-D-glucopyranosyl]-glycerate + octanoyl-CoA = (2R)-2-O-[6-O-octanoyl-alpha-D-glucopyranosyl-(1->6)-alpha-D-glucopyranosyl]-glycerate + CoA (RHEA:56868)

Swiss-Prot proteins (3 in 3 organisms):
- Mycobacterium tuberculosis (strain ATCC 25618 / H37Rv): octT (P71725)
- Mycolicibacterium hassiacum (strain DSM 44199 / CIP 105218 / JCM 12690 / 3849) (Mycobacterium hassiacum): octT (K5BJH8)
- Mycolicibacterium smegmatis (strain ATCC 700084 / mc(2)155) (Mycobacterium smegmatis): octT (A0R109)

This is EC 2.3.1.273, diglucosylglycerate octanoyltransferase.
Other names: DGG octanoyltransferase
Class: Transferases (EC 2.-.-.-) > Acyltransferases (EC 2.3.-.-) > Transferring groups other than amino-acyl groups (EC 2.3.1.-)
Comments:
- The enzyme, characterized from mycobacteria, is involved in the biosynthesis of methylglucose lipopolysaccharide (MGLP).
- The enzyme can also act on 2-O-(alpha-D-glucopyranosyl)-D-glycerate, but with lower activity.
